Type: protein
Organism: Homo sapiens

Targets:
1. [this protein] is a component of KNL1 complex (complex). PMID 27881301
2. [this protein] is a component of RZZ complex (complex). PMID 20462495

Regulator: ZWINT
Identifier: O95229
Protein name: Outer kinetochore KNL1 complex subunit ZWINT